MNXR133696: reaction in the MetaNetX namespace

Reaction: L-homocysteine (MNXM123) + 3-Deazaadenosine (MNXM166155) = 3-Deazaadenosylhomocysteine (MNXM166156) + H2O (WATER)
Mass and charge balanced.
Compounds:
- L-homocysteine (MNXM123; chebi:58199), C4H9NO2S, charge 0, SMILES [NH3+][C@@H](CCS)C(=O)[O-]
- 3-Deazaadenosine (MNXM166155; sabiorkM:23216), C11H14N4O4, charge 0, SMILES N=C1NC=CC2=C1N=CN2[C@@H]1O[C@H](CO)[C@@H](O)[C@H]1O
- 3-Deazaadenosylhomocysteine (MNXM166156; sabiorkM:23235), C15H21N5O5S, charge 0, SMILES N=C1NC=CC2=C1N=CN2C1O[C@H](CSCC[C@H](N)C(=O)O)[C@@H](O)[C@H]1O
- H2O (WATER; mnx:WATER), H2O, charge 0, SMILES [H]O[H]
EC numbers: 3.3.1.1 (Transferred entry: 3.13.2.1)

The same reaction in each source database:
- SABIO-RK 8116: Homocysteine + 3-Deazaadenosine = H2O + 3-Deazaadenosylhomocysteine
